a cis-delta5-3-hydroxyC24:1-[acp] (cpd28460) in ModelSEED biochemistry

formula C38H70N3O10PR2S, charge 0; SMILES *[NH2+][C@@H](COP(=O)([O-])OCC(C)(C)[C@@H](O)C(=O)NCCC(=O)NCCSC(=O)C[C@H](O)C/C=C\CCCCCCCCCCCCCCCCCC)C(*)=O

Synonyms: a (3R,5Z)-3-hydroxytetracos-5-enoyl-[acp]; cis-delta5-3-hydroxylignoceroyl-ACPs

MetaCyc cis-delta5-3-hydroxylignoceroyl-ACPs

Formed in:
- NADPH + H+ + a cis-delta5-3-oxo-C24:1-[acp] <=> NADP + a cis-delta5-3-hydroxyC24:1-[acp] (rxn26696, EC 1.1.1.100)
Consumed in:
- a cis-delta5-3-hydroxyC24:1-[acp] <=> H2O + a trans-delta2-cis-delta5-C24:2-[acp] (rxn26603)